A biochemical reaction

Equation:
Tetradecanoyl-[acp] + (9Z)-Hexadec-9-enoyl-KDO2-lipid IV(A) <=> Palmitoleoyl-myristoyl-KDO2-lipid A + Acyl-carrier protein

Compounds:
  Acyl-carrier protein (C00229, HSR)
  Tetradecanoyl-[acp] (C05761, C14H27OSR)
  (9Z)-Hexadec-9-enoyl-KDO2-lipid IV(A) (C20933, C100H182N2O38P2)
  Palmitoleoyl-myristoyl-KDO2-lipid A (C21991, C114H208N2O39P2)

Substrate-product pairs:
  (9Z)-Hexadec-9-enoyl-KDO2-lipid IV(A) / Palmitoleoyl-myristoyl-KDO2-lipid A (RC00037)
  Acyl-carrier protein / Tetradecanoyl-[acp] (RC00039)

Pathways:
  Lipopolysaccharide biosynthesis (map00540)

The reaction described above: tetradecanoyl-[acyl-carrier protein]:(9Z)-hexadec-9-enoyl-KDO2-lipid IVA O-tetradecanoyltransferase
KEGG reaction R12197

Enzymes:
  acyl-Kdo2-lipid IVA acyltransferase (EC 2.3.1.243)

Orthologs:
  lauroyl-Kdo2-lipid IVA myristoyltransferase (lpxM, msbB, K02560): E. coli lpxM
